Pathway: AMP biosynthesis via salvage pathway
Organism: Mycoplasmoides gallisepticum (strain R(low / passage 15 / clone 2)) (Mycoplasma gallisepticum)

Class: Purine metabolism

Sub-pathway: AMP from ADP
Step 1 of 1: Adenylate kinase, gene adk (MYCGA0710), UniProt O52352, EC 2.7.4.3
  AMP + ATP = 2 ADP [RHEA:12973]
  Location: Cytoplasm
  Function: Catalyzes the reversible transfer of the terminal phosphate group between ATP and AMP. Plays an important role in cellular energy homeostasis and in adenine nucleotide metabolism.
  Evidence for the pathway: by sequence model

Sub-pathway: AMP from adenine
Step 1 of 1: Adenine phosphoribosyltransferase, gene apt (MYCGA1890), UniProt Q7NBS4, EC 2.4.2.7
  AMP + diphosphate = 5-phospho-alpha-D-ribose 1-diphosphate + adenine [RHEA:16609]
  Location: Cytoplasm
  Evidence for the pathway: by sequence model
